Organism: Shigella boydii serotype 18 (strain CDC 3083-94 / BS512)

Sub-pathway: 3-deoxy-D-manno-octulosonate from D-ribulose 5-phosphate
Step 2 of 3: 2-dehydro-3-deoxyphosphooctonate aldolase, gene kdsA (SbBS512_E1379), UniProt B2TZW3, EC 2.5.1.55
  D-arabinose 5-phosphate + phosphoenolpyruvate + H2O = 3-deoxy-alpha-D-manno-2-octulosonate-8-phosphate + phosphate [RHEA:14053]
  Location: Cytoplasm
  Evidence for the pathway: by sequence model

Pathway: 3-deoxy-D-manno-octulosonate biosynthesis (carbohydrate biosynthesis) in Shigella boydii serotype 18 (strain CDC 3083-94 / BS512).
